RS 102895
Homo sapiens, Comparative Toxicogenomics Database, MeSH C573791

Interactions in context:
- RS 102895 inhibits the reaction [Silicon Dioxide results in increased expression of CCR2 protein] (PMID 26163174)
- RS 102895 inhibits the reaction [Silicon Dioxide results in increased expression of ZC3H12A protein] (PMID 26163174)

Effects on cell and tissue processes:
- RS 102895 inhibits the reaction [Silicon Dioxide results in increased fibroblast activation], in Lung, Fibroblasts, Cells, Cultured (PMID 26163174)
- RS 102895 inhibits the reaction [Silicon Dioxide results in increased positive regulation of fibroblast migration], in Lung, Fibroblasts, Cells, Cultured (PMID 26163174)
